Causal activity model. Organism: Saccharomyces cerevisiae S288C.

Other statements:
- CSE4 (located in peroxisome) [direct assay: PMID 36164978]

Gene products: CSE4

Model: enabled by CSE4 Scer